Caption: Homeostatic role of IFNy pathway and IFNy-dependence of IL2 pathway in heathy men. In the APC analysis, in heathy men (Figure ) IFNγ level decreases with aging, however the IL-2 level seems to be a better candidate than IFNγ. The authors use their mathematical modeling to verify the IFNγ role as a gender-specific pathway, by excluding from the model IL2 and IFNy alternately. The graphs obtained from this APC analysis, clearly define the homeostatic role of IFNy and IFNy-dependence of IL2. Indeed, excluding IL2, reports from the network of cytokines are not affected, however the exclusion of IFNy completely reshapes these relationships.
Paper: The discovery of how gender influences age immunological mechanisms in health and disease, and the identification of ageing gender-specific biomarkers, could lead to specifically tailored treatment and ultimately improve therapeutic success rates. Anna Maria Berghella, et al. Immun Ageing. 2012;9:24-24. PMC3546894, F3
Pathway figure: Homeostatic role of IFNy pathway and IFNy-dependence of IL2 pathway in heathy men
